Organism: Methylococcus capsulatus (strain ATCC 33009 / NCIMB 11132 / Bath)

Sub-pathway: GMP from XMP (L-Gln route)
Step 1 of 1: GMP synthase [glutamine-hydrolyzing], gene guaA (MCA0290), UniProt Q60C21, EC 6.3.5.2
  XMP + L-glutamine + ATP + H2O = GMP + L-glutamate + AMP + diphosphate + 2 H(+) [RHEA:11680]
  Function: Catalyzes the synthesis of GMP from XMP.
  Evidence for the pathway: by sequence model

Pathway: GMP biosynthesis (purine metabolism) in Methylococcus capsulatus (strain ATCC 33009 / NCIMB 11132 / Bath).
